Oxidative Phosphorylation

Organism: Mycoplasma genitalium G37
Source: MgenCyc 16.0

Reactions in order:
1. ADP [c] + 4 hydrogen ion [e] + hydrogen ion [c] + phosphate [c] <=> ATP [c] + 4 hydrogen ion [c] + water [c] (EC 3.6.3.14; AtpA)
   enzyme: ATP synthase (four protons for one ATP) (periplasm), encoded by ATP synthase F1, epsilon subunit (MG_398) + ATP synthase F1, beta subunit (MG_399) + ATP synthase F1, gamma subunit (MG_400) + ATP synthase F1, alpha subunit (MG_401) + ATP synthase F1, delta subunit (MG_402) + ATP synthase F0, B subunit (MG_403) + ATP synthase F0, C subunit (MG_404) + ATP synthase F0, A subunit (MG_405); located in m
2. hydrogen ion [c] + oxidized thioredoxin [c] + nicotinamide adenine dinucleotide phosphate, reduced [c] <=> thioredoxin [c] + nicotinamide adenine dinucleotide phosphate, oxidized [c] (EC 1.8.1.9; TrxB)
   enzyme: thioredoxin reductase (NADPH), encoded by thioredoxin-disulfide reductase (MG_102); cofactors: flavin adenine dinucleotide, oxidized; located in c

Genes (9): ATP synthase F1, epsilon subunit, ATP synthase F1, beta subunit, ATP synthase F1, gamma subunit, ATP synthase F1, alpha subunit, ATP synthase F1, delta subunit, ATP synthase F0, B subunit, ATP synthase F0, C subunit, ATP synthase F0, A subunit, thioredoxin-disulfide reductase

Identifier: OXIDATIVE_PHOSPHORYLATION
Pathway class: Pathway
